Organism: Shewanella amazonensis SB2B
Source: RegPrecise 3
Regulator type: RNA regulatory element
Size: 1 genes in 1 operons
Method: comparative genomics reconstruction; positions are relative to the first gene's start codon

Regulated operons:
Operon rpsO
  Element: TTCTTGGCTGAGTTA... at -56 (score 102.3)
  rpsO (Sama_0964): SSU ribosomal protein S15p (S13e)

Regulon: S15 regulon
Biological process: Ribosome biogenesis
Regulator family: RF00114
Regulog: S15 - Shewanellaceae
